Transcription of SARS-CoV-2 sgRNAs

Organism: Homo sapiens
Source: Reactome R-HSA-9694786

Part of: SARS-CoV-2 Genome Replication and Transcription

This COVID‑19 pathway has been created by a combination of computational inference from SARS-CoV-1 data (https://reactome.org/documentation/inferred-events) and manual curation, as described in the summation for the overall SARS-CoV-2 infection pathway. Steps of SARS‑CoV‑2 transcription that have been studied directly include binding of the replication‑transcription complex (RTC) to the RNA template and the polymerase activity of nsp12 (Hillen et al. 2020, Wang et al. 2020, Yin et al. 2020), helicase activity of nsp13 (Chen et al. 2020, Ji et al. 2020, Shu et al. 2020), capping activity of nsp16 (Viswanathan et al. 2020), and polyadenylation of SARS‑CoV‑2 transcripts (Kim et al. 2020, Ravindra et al. 2020). Remaining steps have been inferred from previous studies in SARS‑CoV‑1 and related coronaviruses.
SARS-CoV-1 encodes eight subgenomic RNAs, mRNA2 to mRNA9. mRNA1 corresponds to the genomic RNA. The 5' and 3' ends of subgenomic RNAs are identical, in accordance with the template switch model of coronavirus RNA transcription (Snijder et al. 2003, Thiel et al. 2003, Yount et al. 2003). Genomic positive strand RNA is first transcribed into negative sense (minus strand) subgenomic mRNAs by template switching. Negative sense mRNAs subsequently serve as templates for the synthesis of positive strand subgenomic mRNAs. As shown in murine hepatitis virus (MHV), which is closely related to SARS-CoV-1, negative-sense viral RNAs are present in much smaller amounts than positive-sense RNAs (Irigoyen et al. 2016). Of the eight subgenomic mRNAs of SARS-CoV-1, mRNA2 encodes the S protein, mRNA3 is bicistronic and encodes proteins 3a and 3b, mRNA4 encodes the E protein, mRNA5 encodes the M protein, mRNA6 encodes protein 6, and bicistronic mRNA7, mRNA8 and mRNA9 encode proteins 7a and 7b (mRNA7), 8a and 8b (mRNA8), and 9a and N (mRNA9), respectively (Snijder et al. 2003, Thiel et al. 2003, Yount et al. 2003). The template switch model of coronavirus involves discontinuous transcription of subgenomic RNA, with the leader body joining occurring during the synthesis of minus strand RNAs. Each subgenomic RNA contains a leader transcription regulatory sequence (leader TRS) that is identical to the leader of the genome, appended via polymerase “jumping” during negative strand synthesis to the body transcription regulatory sequence (body TRS), a short, AU-rich motif of about 10 nucleotides found upstream of each ORF that is destined to become 5' proximal in one of the subgenomic mRNAs. The 3' and 5'UTRs may interact through RNA–RNA and/or RNA–protein plus protein–protein interactions to promote circularization of the coronavirus genome, placing the elongating minus strand in a favorable topology for leader-body joining. The host protein PABP was found to bind to the coronavirus 3' poly(A) tail and to interact with the host protein eIF-4G, a component of the three-subunit complex that binds to mRNA cap structures, which may promote the circularization of the coronavirus genome. Two viral proteins that bind to the coronavirus 5'UTR, the N protein and nsp1, may play a role in template switching. The poly(A) tail is necessary for the initiation of minus-strand RNA synthesis at the 3' end of genomic RNA. Elongation of nascent minus strand RNA continues until the first functional body TRS motif is encountered. A fixed proportion of replication-transcription complexes (RTCs) will either disregard the TRS motif and continue to elongate the nascent strand or stop synthesis of the nascent minus strand and relocate to the leader TRS, extending the minus strand by copying the 5' end of the genome. The completed minus-strand RNAs then serve as templates for positive strand mRNA synthesis (reviewed by Sawicki et al. 2007, Yang and Leibowitz 2015).
Evidence (PubMed): 16928755, 32358203, 32484220, 32526208, 32330414, 32438371, 32783916, 32511382, 32500504, 12917450, 25736566, 12927536, 32709886, 14569023

Steps in order:

Step 1: Synthesis of SARS-CoV-2 minus strand subgenomic mRNAs by template switching
This COVID-19 event has been created by a combination of computational inference (see https://reactome.org/documentation/inferred-events) from SARS-CoV-1 data and manual curation, as described in the summation for the overall SARS-CoV-2 infection pathway.
SARS-CoV-1 encodes eight subgenomic RNAs, mRNA2 to mRNA9. mRNA1 corresponds to the genomic RNA. The 5' and 3' ends of subgenomic RNAs are identical, in accordance with the template switch model of coronavirus RNA transcription (Snijder et al. 2003, Thiel et al. 2003, Yount et al. 2003). Therefore, consistent with this and the studies of the murine hepatitis virus (MHV), which is closely related to SARS-CoV-1, genomic positive strand RNA is first transcribed into negative sense (minus strand) subgenomic mRNAs, that subsequently serve as templates for the synthesis of positive strand subgenomic mRNAs. Negative-sense virus RNAs are present in much smaller amounts than positive-sense RNAs (Irigoyen et al. 2016). Each subgenomic RNA contains a leader transcription regulatory sequence (leader TRS) that is identical to the leader of the genome, appended via polymerase “jumping” during negative strand synthesis to the body transcription regulatory sequence (body TRS), a short, AU-rich motif of about 10 nucleotides found upstream of each ORF that is destined to become 5' proximal in one of the subgenome-length mRNAs. The 3' and 5'UTRs may interact through RNA–RNA and/or RNA–protein plus protein–protein interactions to promote circularization of the coronavirus genome, placing the elongating minus strand in a favorable topology for leader-body joining. The host protein PABP was found to bind to the coronavirus 3' poly(A) tail and to interact with the host protein eIF-4G, a component of the three-subunit complex that binds to mRNA cap structures, which may promote the circularization of the coronavirus genome. Two viral proteins that bind to the coronavirus 5'UTR, the N protein and nsp1, may play a role in template switching. The poly(A) tail is necessary for the initiation of minus-strand RNA synthesis at the 3' end of genomic RNA. For review, please refer to Sawicki et al. 2007 and Yang and Leibowitz 2015.
Inputs: NTP(4-) [cytosol] + SARS-CoV-2 gRNA:RTC [double membrane vesicle viral factory outer membrane]
Outputs: SARS-CoV-2 minus strand subgenomic mRNAs:RTC [double membrane vesicle viral factory outer membrane] + PPi [cytosol]
Enzyme or catalyst: SARS-CoV-2 gRNA:RTC [double membrane vesicle viral factory outer membrane], RNA-directed RNA polymerase activity (active unit: pp1a-ns8 (ORF1ab)) (EC 2.7.7.48)
Activators (+): N dimer [cytosol]
Where:
  NTP(4-) = nucleoside 5'-triphoshate(4-)
  SARS-CoV-2 gRNA:RTC = complex of RTC, m7G(5')pppAm-capped, polyadenylated SARS-CoV-2 genomic RNA (plus strand) (MN908947.3)
  RTC = complex of nsp7:nsp8:nsp12:nsp14:nsp10:nsp13:nsp15, nsp3:nsp4:nsp6, nsp16:nsp10
  nsp7:nsp8:nsp12:nsp14:nsp10:nsp13:nsp15 = complex of nsp7:nsp8:nsp12:nsp14:nsp10:nsp13, nsp15 hexamer
  nsp7:nsp8:nsp12:nsp14:nsp10:nsp13 = complex of 2 Helicase (rep)(5325-5925), nsp7:nsp8:nsp12:nsp14:nsp10
  nsp7:nsp8:nsp12:nsp14:nsp10 = complex of nsp7:nsp8:nsp12, nsp10:nsp14
  nsp7:nsp8:nsp12 = complex of nsp7:nsp8, nsp8, nsp12:2Fe4S4
  nsp7:nsp8 = complex of N6GMPLys-nsp7, nsp8
  N6GMPLys-nsp7 = any of N6GMPLys-pp1a-ns7 (ORF1ab), N6GMPLys-nsp7 (rep)
  N6GMPLys-pp1a-ns7 (ORF1ab): with N6-(phospho-5'-guanosine)-L-lysine at 3861
  N6GMPLys-nsp7 (rep): with N6-(phospho-5'-guanosine)-L-lysine at 3861
  nsp8 = any of pp1a-ns8 (ORF1ab), pp1ab-ns8 (rep)
  nsp12:2Fe4S4 = complex of 2 (4Fe-4S)(2+), pp1ab-nsp12 (rep)
  (4Fe-4S)(2+) = tetra-mu3-sulfido-tetrairon(2+)
  nsp10:nsp14 = complex of nsp10, pp1ab-nsp14 (rep)(5926-6452)
  nsp10 = any of pp1a-ns10 (ORF1ab), pp1ab-ns10 (rep)
  nsp15 hexamer = complex of 6 pp1ab-nsp15 (rep)(6453-6798)
  nsp3:nsp4:nsp6 = complex of nsp6, nsp3:nsp4
  nsp6 = any of pp1a-nsp6 (ORF1ab), pp1ab-nsp6 (rep)
  nsp3:nsp4 = complex of nsp4, nsp3
  nsp4 = any of pp1a-ns4 (ORF1ab) {N-glycosylated residue at 2871}, pp1ab-nsp4 (rep)(2764-3263) {N-glycosylated residue}
  nsp3 = any of pp1a-ns3 (ORF1ab) {N-glycosylated residue}, pp1ab-nsp3 (rep) {N-glycosylated residue}
  nsp16:nsp10 = complex of 2 Mg2+/Mn2+, pp1ab-nsp16 (rep)(6799-7096), nsp10
  Mg2+/Mn2+ = any of Mg2+, Mn2+
  m7G(5')pppAm-capped, polyadenylated SARS-CoV-2 genomic RNA (plus strand) (MN908947.3): with 5'-end (N7-methyl 5'-triphospho-guanosine)-(2'-O-methyl-adenosine)(2−) residue at 1, Poly(A) at 29903
  SARS-CoV-2 minus strand subgenomic mRNAs:RTC = complex of SARS-CoV-2 minus strand subgenomic mRNAs, RTC
  SARS-CoV-2 minus strand subgenomic mRNAs = any of mRNA2 minus strand (MN908947.3), mRNA3 minus strand (MN908947.3), mRNA4 minus strand (MN908947.3), mRNA5 minus strand (MN908947.3), mRNA6 minus strand (MN908947.3), mRNA7a minus strand (MN908947.3), mRNA7b minus strand (MN908947.3), mRNA8 minus strand (MN908947.3), mRNA9 minus strand (MN908947.3)
  N dimer = complex of 2 SUMO1-K62-ADPr-p-11S,2T-metR95,177-N {sumoylated lysine at 61, adenosine diphosphoribosyl (ADP-ribosyl) modified residue, O-phospho-L-serine at 188, O-phospho-L-serine at 206, O-phospho-L-serine at 176, O-phospho-L-serine at 180, O-phospho-L-serine at 184, O-phospho-L-serine at 194, O-phospho-L-threonine at 198, O-phospho-L-serine at 202, O-phospho-L-serine at 201, O-phospho-L-threonine at 205, O-phospho-L-serine at 23, O-phospho-L-serine at 79, O-phospho-L-serine at 183, omega-N-methyl-L-arginine at 95, omega-N-methyl-L-arginine at 177}
Evidence (PubMed): 16928755, 25736566, 12917450, 26919232, 12927536, 14569023
Follows, from another pathway: Uncoating of SARS-CoV-2 Genome (in Attachment and Entry); nsp13 helicase melts secondary structures in SARS-CoV-2 genomic RNA template (in Replication of the SARS-CoV-2 genome); Dimerisation of nucleoprotein (in Maturation of nucleoprotein)
Followed by: step 2

Step 2: Synthesis of SARS-CoV-2 plus strand subgenomic mRNAs
SARS-CoV-2 produces nine subgenomic RNAs (sgRNAs). N protein-encoding mRNA (mRNA9) is most abundantly expressed, followed by mRNAs encoding proteins S (mRNA2), 7a (mRNA7a), 3a (mRNA3), 8 (mRNA8), M (mRNA5), E (mRNA4), 6 (mRNA6) and 7b (mRNA7b) (Kim et al. 2020).
SARS-CoV-1 encodes eight subgenomic RNAs, mRNA2 to mRNA9. mRNA1 corresponds to the genomic RNA. mRNA2 encodes the S protein. mRNA3 is bicistronic and encodes proteins 3a and 3b. mRNA4 encodes the E protein. mRNA5 encodes the M protein. mRNA6 encodes the protein 6. mRNA7, mRNA8 and mRNA9 are bicistronic, with mRNA7 encoding proteins 7a and 7b, mRNA8 encoding proteins 8a and 8b, and mRNA 9 encoding proteins 9a and N. The 5' and 3' ends of subgenomic RNAs are identical, in accordance with the template switch model of coronavirus RNA transcription (Snijder et al. 2003, Thiel et al. 2003, Yount et al. 2003). Based on studies of the murine hepatitis virus (MHV), which is closely related to SARS-CoV-1, positive-sense virus mRNAs are present at much higher amounts than negative-sense mRNAs (Irigoyen et al. 2016).
Inputs: NTP(4-) [cytosol] + SARS-CoV-2 minus strand subgenomic mRNAs:RTC [double membrane vesicle viral factory outer membrane]
Outputs: SARS-CoV-2 plus strand subgenomic mRNAs:RTC [double membrane vesicle viral factory outer membrane] + PPi [cytosol]
Enzyme or catalyst: SARS-CoV-2 minus strand subgenomic mRNAs:RTC [double membrane vesicle viral factory outer membrane], RNA-directed RNA polymerase activity (active unit: pp1ab-nsp12 (rep)) (EC 2.7.7.48)
Where:
  SARS-CoV-2 plus strand subgenomic mRNAs:RTC = complex of SARS-CoV-2 plus strand subgenomic mRNAs, RTC
  SARS-CoV-2 plus strand subgenomic mRNAs = any of MN908947.3 (RNA)(21563-29903), MN908947.3 (RNA)(25393-29903), MN908947.3 (RNA)(26245-29903), MN908947.3 (RNA)(26523-29903), MN908947.3 (RNA)(27202-29903), MN908947.3 (RNA)(27394-29903), mRNA7b (MN908947.3), MN908947.3 (RNA)(27894-29903), MN908947.3 (RNA)(28274-29903)
Evidence (PubMed): 12917450, 26919232, 12927536, 32330414, 14569023
Followed by: step 3

Step 3: nsp12 transfers guanylyl onto SARS-CoV-2 plus strand subgenomic RNAs
Capping of viral mRNA starts with the transfer of a guanylyl residue onto the RNA`s phosphate moiety, creating the cap core structure (GpppA, also cap(-1)). SARS-CoV-2 Nsp12 has been shown to have this guanylyltransferase (GTase) activity, carrying out the addition of a GTP nucleotide to the 5' end of viral RNA, which can be inhibited by remdesivir triphosphate, the active form of the antiviral drug remdesivir (Yan et al, 2021; Walker et al, 2021).
Inputs: GTP [cytosol] + SARS-CoV-2 plus strand subgenomic mRNAs:RTC [double membrane vesicle viral factory outer membrane] + H+ [cytosol]
Outputs: GpppA-SARS-CoV-2 plus strand subgenomic mRNAs:RTC [double membrane vesicle viral factory outer membrane] + PPi [cytosol]
Enzyme or catalyst: pp1ab-nsp12 (rep) [cytosol], mRNA guanylyltransferase activity (EC 2.7.7.50)
Where:
  GpppA-SARS-CoV-2 plus strand subgenomic mRNAs:RTC = complex of RTC, GpppA-SARS-CoV-2 plus strand subgenomic mRNAs
  GpppA-SARS-CoV-2 plus strand subgenomic mRNAs = any of GpppAm-mRNA2 (MN908947.3), GpppAm-mRNA3 (MN908947.3), GpppAm-mRNA4 (MN908947.3), GpppAm-mRNA5 (MN908947.3), GpppAm-mRNA6 (MN908947.3), GpppAm-mRNA7 (MN908947.3), GpppAm-mRNA8 (MN908947.3), GpppAm-mRNA9 (MN908947.3)
  GpppAm-mRNA2 (MN908947.3): with guanosine-5'-triphosphate(3-) group at 1
  GpppAm-mRNA3 (MN908947.3): with guanosine-5'-triphosphate(3-) group at 1
  GpppAm-mRNA4 (MN908947.3): with guanosine-5'-triphosphate(3-) group at 1
  GpppAm-mRNA5 (MN908947.3): with guanosine-5'-triphosphate(3-) group at 1
  GpppAm-mRNA6 (MN908947.3): with guanosine-5'-triphosphate(3-) group at 1
  GpppAm-mRNA7 (MN908947.3): with guanosine-5'-triphosphate(3-) group at 1
  GpppAm-mRNA8 (MN908947.3): with guanosine-5'-triphosphate(3-) group at 1
  GpppAm-mRNA9 (MN908947.3): with guanosine-5'-triphosphate(3-) group at 1
Evidence (PubMed): 34850141, 33232691
Followed by: step 4
Leads on, in another pathway, to: nsp14 acts as a 3'-to-5' exonuclease to remove misincorporated nucleotides from nascent RNA (in Replication of the SARS-CoV-2 genome)

Step 4: nsp14 acts as a cap N7 methyltransferase to modify SARS-CoV-2 mRNAs
SARS-CoV-2 nsp14 is a bifunctional enzyme. Apart from its exonuclease activity, which is supported by binding to nsp10, it functions independently as cap N7-methyltransferase (Saramago et al, 2021).
The genomic and subgenomic (sg) mRNAs of SARS-CoV-1 coronavirus are presumed to be capped at their 5′ end, based on studies of the mouse hepatitis virus (MHV) (Lai and Stohlman 1981) and the equine torovirus (van Vliet et al. 2002). Non-structural protein 14 (nsp14) acts as an RNA guanine-N7-methyltransferase (N7-MTase) that completes the synthesis of the cap-0 on SARS-CoV-1 mRNAs. The cap-0 represents N7-methyl guanosine connected to the 5′ nucleotide through a 5′ to 5′ triphosphate linkage, and is also known as m7G cap or m7Gppp cap. The N7-MTase domain maps to the carboxy-terminal part of nsp14 (Chen et al. 2009). Cap-0 formation requires three sequential reactions catalyzed by RNA triphosphatase (TPase), guanylyltransferase (GTase), and N7-MTase. There is no evidence that nsp14 possesses TPase and GTase activities, and no other SARS-CoV-1 proteins with these activities have been identified, so the identities of the enzymes that mediate these required steps in SARS-CoV-1 remain unknown. Based on the study of the human coronavirus 229E, non-structural protein 13 (nsp13) may have a TPase activity in addition to its established helicase activity (Ivanov and Ziebuhr 2004). In SARS-CoV-2, non-structural protein 12 (nsp12, Rdrp) has been shown to provide the GTase activity (Walker et al. 2021).
Inputs: S-adenosyl-L-methionine [cytosol] + GpppA-SARS-CoV-2 plus strand subgenomic mRNAs:RTC [double membrane vesicle viral factory outer membrane] + H2O [cytosol]
Outputs: S-adenosyl-L-homocysteine [cytosol] + Pi [cytosol] + m7GpppA-SARS-CoV-2 plus strand subgenomic mRNAs:RTC [double membrane vesicle viral factory outer membrane]
Enzyme or catalyst: SARS-CoV-2 plus strand subgenomic mRNAs:RTC [double membrane vesicle viral factory outer membrane], mRNA 5'-cap (guanine-N7-)-methyltransferase activity (active unit: pp1ab-nsp14 (rep)(5926-6452)) (EC 2.1.1.56)
Where:
  S-adenosyl-L-methionine = S-adenosyl-L-methionine zwitterion
  S-adenosyl-L-homocysteine = S-adenosyl-L-homocysteine zwitterion
  m7GpppA-SARS-CoV-2 plus strand subgenomic mRNAs:RTC = complex of cap-0-SARS-CoV-2 plus strand subgenomic mRNAs, RTC
  cap-0-SARS-CoV-2 plus strand subgenomic mRNAs = any of m7GpppA-mRNA2 (MN908947.3), m7GpppA-mRNA3 (MN908947.3), m7GpppA-mRNA4 (MN908947.3), m7GpppA-mRNA5 (MN908947.3), m7GpppA-mRNA6 (MN908947.3), m7GpppA-mRNA7 (MN908947.3), m7GpppA-mRNA8 (MN908947.3), m7GpppA-mRNA9 (MN908947.3)
  m7GpppA-mRNA2 (MN908947.3): with 7-methylguanosine 5'-triphosphate(2−) group at 1
  m7GpppA-mRNA3 (MN908947.3): with 7-methylguanosine 5'-triphosphate(2−) group at 1
  m7GpppA-mRNA4 (MN908947.3): with 7-methylguanosine 5'-triphosphate(2−) group at 1
  m7GpppA-mRNA5 (MN908947.3): with 7-methylguanosine 5'-triphosphate(2−) group at 1
  m7GpppA-mRNA6 (MN908947.3): with 7-methylguanosine 5'-triphosphate(2−) group at 1
  m7GpppA-mRNA7 (MN908947.3): with 7-methylguanosine 5'-triphosphate(2−) group at 1
  m7GpppA-mRNA8 (MN908947.3): with 7-methylguanosine 5'-triphosphate(2−) group at 1
  m7GpppA-mRNA9 (MN908947.3): with 7-methylguanosine 5'-triphosphate(2−) group at 1
Evidence (PubMed): 15220459, 6165837, 34850141, 12456663, 33705595, 19208801
Followed by: step 5

Step 5: nsp16 acts as a cap 2'-O-methyltransferase to modify SARS-CoV-2 mRNAs
The function of the non-structural protein nsp16 as a 2'O-methyltransferase that acts in complex with its co-activator nsp10 is conserved in SARS-CoV-2 (Viswanathan et al. 2020).
The subgenomic mRNAs of SARS-CoV-2 coronavirus are presumed to be capped at their 5′ ends, based on studies of the mouse hepatitis virus (MHV) (Lai and Stohlman 1981) and the equine torovirus (van Vliet et al. 2002). 2'-O methylation of Cap-0 by SARS-CoV-2 nsp10/nsp16 has been shown, and the process is dependent on the presence of divalent metal cations (Wilamowski et al, 2021; Benoni et al, 2021; Minasov et al, 2021; Viswanathan et al, 2021). The non-structural protein 16 (nsp16) acts as a 2'O-methyltransferase that converts coronavirus cap-0 to cap-1, which was first demonstrated with nsp16 cloned from the feline coronavirus (FCV) (Decroly et al. 2008). Cap-0 represents N7-methyl guanosine connected to the 5′ nucleotide through a 5′ to 5′ triphosphate linkage (also known as m7G cap or m7Gppp cap). Cap-1 is generated by an additional methylation on the 2′O position of the initiating nucleotide, and is also known as m7GpppNm. The non-structural protein 10 (nsp10) acts as an activator of nsp16 and is necessary for cap-1 synthesis (Bouvet et al. 2010, Decroly et al. 2011). Coronavirus RNAs with cap-1 are protected from IFIT-mediated interferon response, as IFITs recognize unmethylated 2'-O RNAs. IFITs are interferon-induced proteins with tetratricopeptide repeats that recognize unmethylated 2'-O RNAs and act to inhibit expression of virally encoded mRNAs (Menachery et al. 2014).
Inputs: S-adenosyl-L-methionine [cytosol] + m7GpppA-SARS-CoV-2 plus strand subgenomic mRNAs:RTC [double membrane vesicle viral factory outer membrane]
Outputs: S-adenosyl-L-homocysteine [cytosol] + RTC [double membrane vesicle viral factory outer membrane] + cap-1-SARS-CoV-2 plus strand subgenomic mRNAs [cytosol]
Enzyme or catalyst: m7GpppA-SARS-CoV-2 plus strand subgenomic mRNAs:RTC [double membrane vesicle viral factory outer membrane], methyltransferase cap1 activity (active unit: pp1ab-nsp16 (rep)(6799-7096)) (EC 2.1.1.57)
Where:
  cap-1-SARS-CoV-2 plus strand subgenomic mRNAs = any of m7G(5')pppAm-mRNA2 (MN908947.3), m7G(5')pppAm-mRNA3 (MN908947.3), m7G(5')pppAm-mRNA4 (MN908947.3), m7G(5')pppAm-mRNA5 (MN908947.3), m7G(5')pppAm-mRNA6 (MN908947.3), m7G(5')pppAm-mRNA7 (MN908947.3), m7G(5')pppAm-mRNA8 (MN908947.3), m7G(5')pppAm-mRNA9 (MN908947.3)
  m7G(5')pppAm-mRNA2 (MN908947.3): with 5'-end (N7-methyl 5'-triphospho-guanosine)-(2'-O-methyl-adenosine)(2−) residue at 1
  m7G(5')pppAm-mRNA3 (MN908947.3): with 5'-end (N7-methyl 5'-triphospho-guanosine)-(2'-O-methyl-adenosine)(2−) residue at 1
  m7G(5')pppAm-mRNA4 (MN908947.3): with 5'-end (N7-methyl 5'-triphospho-guanosine)-(2'-O-methyl-adenosine)(2−) residue at 1
  m7G(5')pppAm-mRNA5 (MN908947.3): with 5'-end (N7-methyl 5'-triphospho-guanosine)-(2'-O-methyl-adenosine)(2−) residue at 1
  m7G(5')pppAm-mRNA6 (MN908947.3): with 5'-end (N7-methyl 5'-triphospho-guanosine)-(2'-O-methyl-adenosine)(2−) residue at 1
  m7G(5')pppAm-mRNA7 (MN908947.3): with 5'-end (N7-methyl 5'-triphospho-guanosine)-(2'-O-methyl-adenosine)(2−) residue at 1
  m7G(5')pppAm-mRNA8 (MN908947.3): with 5'-end (N7-methyl 5'-triphospho-guanosine)-(2'-O-methyl-adenosine)(2−) residue at 1
  m7G(5')pppAm-mRNA9 (MN908947.3): with 5'-end (N7-methyl 5'-triphospho-guanosine)-(2'-O-methyl-adenosine)(2−) residue at 1
Evidence (PubMed): 18417574, 6165837, 34578302, 34078893, 33972410, 24478444, 20421945, 12456663, 34131072, 32709886, 21637813
Followed by: step 6

Step 6: Polyadenylation of SARS-CoV-2 subgenomic mRNAs (plus strand)
SARS-CoV-2 transcripts are polyadenylated (Ravindra et al. 2020, Kim et al. 2020), similar to their SARS-CoV-1 counterparts. SARS-CoV-2 subgenomic RNAs (sgRNAs) carry poly(A) tails of the meadian lenght of 47 nucleotides. The poly(A) tails of sgRNAs of SARS-CoV-2 are shorter than the poly(A) tails of the full-length SARS-CoV-2 genomic RNA (Kim et al. 2020).
SARS-CoV-1 plus strand sgRNAs share a 3'UTR with the plus strand genomic RNA, and as this 3'UTR possesses a polyadenylation signal, they undergo polyadenylation by an undetermined viral RNA polymerase, possibly nsp8 or nsp12 (Spagnolo and Hogue 2000, Peng et al. 2016, Tvarogova et al. 2019).
Inputs: cap-1-SARS-CoV-2 plus strand subgenomic mRNAs + ATP
Outputs: PPi + m7G(5')pppAm-capped, polyadenylated SARS-CoV-2 subgenomic mRNAs (plus strand)
Compartment: cytosol
Where:
  m7G(5')pppAm-capped, polyadenylated SARS-CoV-2 subgenomic mRNAs (plus strand) = any of m7G(5')pppAm-capped,polyadenylated mRNA2 (MN908947.3), m7G(5')pppAm-capped,polyadenylated mRNA3 (MN908947.3), m7G(5')pppAm-capped,polyadenylated mRNA4 (MN908947.3), m7G(5')pppAm-capped,polyadenylated mRNA5 (MN908947.3), m7G(5')pppAm-capped,polyadenylated mRNA6 (MN908947.3), m7G(5')pppAm-capped,polyadenylated mRNA7 (MN908947.3), m7G(5')pppAm-capped,polyadenylated mRNA8 (MN908947.3), m7G(5')pppAm-capped,polyadenylated-mRNA9 (MN908947.3)
  m7G(5')pppAm-capped,polyadenylated mRNA2 (MN908947.3): with 5'-end (N7-methyl 5'-triphospho-guanosine)-(2'-O-methyl-adenosine)(2−) residue at 1, Poly(A) at 29903
  m7G(5')pppAm-capped,polyadenylated mRNA3 (MN908947.3): with 5'-end (N7-methyl 5'-triphospho-guanosine)-(2'-O-methyl-adenosine)(2−) residue at 1, Poly(A) at 29903
  m7G(5')pppAm-capped,polyadenylated mRNA4 (MN908947.3): with 5'-end (N7-methyl 5'-triphospho-guanosine)-(2'-O-methyl-adenosine)(2−) residue at 1, Poly(A) at 29903
  m7G(5')pppAm-capped,polyadenylated mRNA5 (MN908947.3): with 5'-end (N7-methyl 5'-triphospho-guanosine)-(2'-O-methyl-adenosine)(2−) residue at 1, Poly(A) at 29903
  m7G(5')pppAm-capped,polyadenylated mRNA6 (MN908947.3): with 5'-end (N7-methyl 5'-triphospho-guanosine)-(2'-O-methyl-adenosine)(2−) residue at 1, Poly(A) at 29903
  m7G(5')pppAm-capped,polyadenylated mRNA7 (MN908947.3): with 5'-end (N7-methyl 5'-triphospho-guanosine)-(2'-O-methyl-adenosine)(2−) residue at 1, Poly(A) at 29903
  m7G(5')pppAm-capped,polyadenylated mRNA8 (MN908947.3): with 5'-end (N7-methyl 5'-triphospho-guanosine)-(2'-O-methyl-adenosine)(2−) residue at 1, Poly(A) at 29903
  m7G(5')pppAm-capped,polyadenylated-mRNA9 (MN908947.3): with 5'-end (N7-methyl 5'-triphospho-guanosine)-(2'-O-methyl-adenosine)(2−) residue at 1, Poly(A) at 29903
Evidence (PubMed): 10799579, 27760233, 32330414, 30918070, 32511382
Leads on, in another pathway, to: mRNA8 is translated to protein 8 (in Translation of Accessory Proteins); mRNA7 is translated to protein 7a (in Translation of Accessory Proteins); mRNA9 is translated to protein 9b (in Translation of Accessory Proteins); mRNA4 is translated to protein E (in Translation of Structural Proteins); mRNA3 is translated to protein 3a (in Translation of Structural Proteins); mRNA9a is translated to Nucleoprotein (in Translation of Structural Proteins); mRNA6 is translated to protein 6 (in Translation of Accessory Proteins); mRNA2 is translated to Spike (in Translation of Structural Proteins); mRNA5 is translated to protein M (in Translation of Structural Proteins)

Participating genes (0): 
Severe acute respiratory syndrome coronavirus 2 genes: MN908947.3, N, ORF1ab, rep